Organism: Hamiltonella defensa subsp. Acyrthosiphon pisum (strain 5AT)

Sub-pathway: 2-hydroxy-3-oxobutyl phosphate from D-ribulose 5-phosphate
Step 1 of 1: 3,4-dihydroxy-2-butanone 4-phosphate synthase, gene ribB (HDEF_0105), UniProt C4K8P2, EC 4.1.99.12
  D-ribulose 5-phosphate = (2S)-2-hydroxy-3-oxobutyl phosphate + formate + H(+) [RHEA:18457]
  Cofactors: Mg(2+), Mn(2+)
  Function: Catalyzes the conversion of D-ribulose 5-phosphate to formate and 3,4-dihydroxy-2-butanone 4-phosphate.
  Evidence for the pathway: by sequence model

Sub-pathway: 5-amino-6-(D-ribitylamino)uracil from GTP
Step 1 of 4: GTP cyclohydrolase-2, gene ribA (HDEF_0118), UniProt C4K8Q4, EC 3.5.4.25
  GTP + 4 H2O = 2,5-diamino-6-hydroxy-4-(5-phosphoribosylamino)-pyrimidine + formate + 2 phosphate + 3 H(+) [RHEA:23704]
  Cofactors: Zn(2+)
  Function: Catalyzes the conversion of GTP to 2,5-diamino-6-ribosylamino-4(3H)-pyrimidinone 5'-phosphate (DARP), formate and pyrophosphate.
  Evidence for the pathway: by sequence model

Pathway: riboflavin biosynthesis (cofactor biosynthesis) in Hamiltonella defensa subsp. Acyrthosiphon pisum (strain 5AT).
